phytol degradation

Source: MetaCyc pathway diagram

Identifier: PWY66-389

Processes:
1. phytol + NAD+ => phytenal + NADH + H+
2. NAD+ + H2O + phytenal => 2 H+ + NADH + phytenate
   catalysed by: fatty aldehyde dehydrogenase [peroxisomal membrane]
3. phytenate + ATP + coenzyme A => AMP + diphosphate + phytenoyl-CoA
   catalysed by: medium-chain acyl-CoA synthetase [peroxisomal membrane]
4. H+ + phytenoyl-CoA + NADPH => phytanoyl-CoA + NADP+
   catalysed by: YBR026C; DCR-RP [peroxisome]
